Trpc4 (MGI:MGI:109525)
GO-CAM causal activity model. Organism: Mus musculus.

Annotated activities:
- Trpc4 acts causally upstream of or within oligodendrocyte differentiation [mutant phenotype: PMID 19139271]
- Trpc4 acts causally upstream of or within gamma-aminobutyric acid secretion [mutant phenotype: PMID 14668438]
- Trpc4 has protein binding; input Cav1; occurs in endothelial cell; occurs in lung [physical interaction: PMID 17416589]
- Trpc4 has protein binding; input Sptan1 [physical interaction: PMID 18796539]
- Trpc4 has protein binding; input Trpc1; occurs in endothelial cell; occurs in lung [physical interaction: PMID 17416589]
- Trpc4 has protein binding; input Itpr1; occurs in endothelial cell; occurs in lung [physical interaction: PMID 17416589]
- Trpc4 has store-operated calcium channel activity; occurs in mesangial cell [mutant phenotype: PMID 15044151]
Other statements:
- Trpc4 (located in caveola (part of alimentary system smooth muscle)) [direct assay: PMID 11897792]
- Trpc4 (located in membrane raft (part of lung; part of endothelial cell)) [direct assay: PMID 17416589]
- Trpc4 (located in plasma membrane (part of mesangial cell)) [direct assay: PMID 15044151]
- Trpc4 (located in plasma membrane) [direct assay: PMID 10998353]
- Trpc4 (part of protein-containing complex (located in endothelial cell (part of lung))) [physical interaction: PMID 17416589]